Reaction: di-trans,octa-cis-undecaprenyl diphosphate (MNXM1364683) + Peptidoglycan subunit (for Mycobacterium tuberculosis) (MNXM7631) = undecaprenyldiphospho-N-acetyl-(N-acetylglucosaminyl)muramoyl-L-alanyl-D-glutamyl-L-lysyl-D-alanyl-D-alanine (MNXM88512)
Not balanced or not checked.

The same reaction in each source database:
- ModelSEED: Undecaprenyl-diphospho-N-acetylmuramoyl-(N-acetylglucosamine)-L-alanyl-D-glutamyl-L-lysyl-D-alanyl-D-alanine = Bactoprenyl diphosphate + peptidoglycan subunit (for Mycobacterium tuberculosis)

Names: Peptidoglycan-subunit-synthesis; PPTGS_TB1; Peptidoglycan subunit synthesis

Source identifiers: ModelSEED rxn10777
MetaNetX MNXR136397
